Reaction: an oxidized thioredoxin (MNXM729078) + a 2'-deoxyribonucleoside 5'-diphosphate (MNXM732586) + H2O (WATER) = a ribonucleoside 5'-diphosphate (MNXM735700) + a reduced thioredoxin (MNXM741335)
Not balanced or not checked.
Compounds:
- an oxidized thioredoxin (MNXM729078; metacycM:Ox-Thioredoxin), C10H12N4O4S2*4, charge 0, SMILES [*]NC1CSSCC(C([*])=O)NC(=O)C([*])NC(=O)C([*])NC1=O
- a 2'-deoxyribonucleoside 5'-diphosphate (MNXM732586; chebi:73316), C5H8O9P2*, charge -3, SMILES [*][C@H]1C[C@H](O)[C@@H](COP(=O)([O-])OP(=O)([O-])[O-])O1
- H2O (WATER; mnx:WATER), H2O, charge 0, SMILES [H]O[H]
- a ribonucleoside 5'-diphosphate (MNXM735700; chebi:57930), C5H8O10P2*, charge -3, SMILES [*][C@@H]1O[C@H](COP(=O)([O-])OP(=O)([O-])[O-])[C@@H](O)[C@H]1O
- a reduced thioredoxin (MNXM741335; metacycM:Red-Thioredoxin), C10H14N4O4S2*4, charge 0, SMILES [*]NC(CS)C(=O)NC([*])C(=O)NC([*])C(=O)NC(CS)C([*])=O

The same reaction in each source database:
- MetaCyc: a 2'-deoxyribonucleoside 5'-diphosphate + an oxidized thioredoxin + H2O <= a ribonucleoside diphosphate + a reduced thioredoxin

Names: ribonucleoside-diphosphate reductase
EC numbers: 1.17.4.1 (ribonucleoside-diphosphate reductase)
Source identifiers: MetaCyc RIBONUCLEOSIDE-DIP-REDUCTI-RXN
MetaNetX MNXR116252
